resmethrin
Mus musculus, Comparative Toxicogenomics Database, MeSH C100036

Resmethrin results in decreased expression of mRNA:
- Ddx4, Gfra1, Sohlh1, Sohlh2, Stra8, Sycp3, Zbtb16 (PMID 31593228)

Resmethrin results in increased expression of mRNA:
- Amh, Sox9, Wt1 (PMID 31593228)

Interactions in context:
- resmethrin inhibits the reaction [Hydrocortisone results in increased expression of TSC22D3 mRNA] (PMID 26647222)

Effects on cell and tissue processes:
- resmethrin results in increased positive regulation of apoptotic process, in Testis, Germ Cells, Spermatocytes (PMID 31593228)
- resmethrin results in decreased spermatogenesis, in Testis, Cells, Cultured (PMID 31593228)
